MNXR135426: R05490

Reaction: 4-methylbenzyl alcohol + Oxidized rubredoxin + H2O = p-xylene + O2 + Reduced rubredoxin
Not balanced or not checked.
Compounds:
- 4-methylbenzyl alcohol (MNXM3500; chebi:1895), C8H10O, charge 0, SMILES CC1=CC=C(CO)C=C1
- Oxidized rubredoxin (MNXM739058; seedM:cpd11681)
- H2O (WATER; mnx:WATER), H2O, charge 0, SMILES [H]O[H]
- p-xylene (MNXM3685; chebi:27417), C8H10, charge 0, SMILES CC1=CC=C(C)C=C1
- O2 (MNXM735438; chebi:15379), O2, charge 0, SMILES O=O
- Reduced rubredoxin (MNXM739110; seedM:cpd11651)
EC numbers: 1.14.15.-

The same reaction in each source database:
- ModelSEED rxn06923 (R05490): O2 + p-Xylene + Reduced rubredoxin = H2O + 4-Tolylcarbinol + Oxidized rubredoxin
